MIR3685 (Homo sapiens): relations recorded in Comparative Toxicogenomics Database
Pathway Commons computed the links between genes from records about chemicals. Many just mean that two genes share a chemical or a treatment in the cited papers.

MIR3685 has its expression controlled by NAT10 [PMID 35877022].
MIR3685 is affected by mancozeb [PMID 33396126]; methylparaben [PMID 31745603].